MNXR109302: (2R,3S)-2-methylmalyl-CoA hydro-lyase (2-methylfumaryl-CoA-forming)

Reaction: 2-methylfumaryl-CoA + 5 H(+) + H2O = L-erythro-3-Methylmalyl-CoA
Mass and charge balanced.
Compounds:
- 2-methylfumaryl-CoA (MNXM1102866; chebi:75635), C26H35N7O19P3S, charge -5, SMILES C/C(=C\C(=O)[O-])C(=O)SCCNC(=O)CCNC(=O)[C@H](O)C(C)(C)COP(=O)([O-])OP(=O)([O-])OC[C@H]1O[C@@H](N2C=NC3=C2N=CN=C3N)[C@H](O)[C@@H]1OP(=O)([O-])[O-]
- H(+) (MNXM1; mnx:PROTON), H, charge 1, SMILES [H+]
- H2O (WATER; mnx:WATER), H2O, charge 0, SMILES [H]O[H]
- L-erythro-3-Methylmalyl-CoA (MNXM738689; keggC:C06027), C26H42N7O20P3S, charge 0, SMILES C[C@@H](C(=O)SCCNC(=O)CCNC(=O)[C@H](O)C(C)(C)COP(=O)(O)OP(=O)(O)OC[C@H]1O[C@@H](N2C=NC3=C2N=CN=C3N)[C@H](O)[C@@H]1OP(=O)(O)O)[C@H](O)C(=O)O
EC numbers: 4.2.1.148 (2-methylfumaryl-CoA hydratase)

The same reaction in each source database:
- KEGG R05076 ((2R,3S)-2-methylmalyl-CoA hydro-lyase (2-methylfumaryl-CoA-forming)): L-erythro-3-Methylmalyl-CoA <=> 2-Methylfumaryl-CoA + H2O
- MetaCyc RXN-8960: (2R,3S)-beta-methylmalyl-CoA <=> 2-methylfumaryl-CoA + H2O
- ModelSEED rxn03440 (R05076; (2R,3S)-2-methylmalyl-CoA hydro-lyase (2-methylfumaryl-CoA-forming)): L-erythro-3-Methylmalyl-CoA = H2O + Mesaconyl-CoA
- ModelSEED rxn25270 (RXN-8960.c): H2O + Mesaconyl-CoA = (2R,3S)-beta-methylmalyl-CoA
